CDKN1C: innate immunity interactions
Curated in InnateDB. Organism: Homo sapiens.

CDKN1C interacts with HES1 (physical association; CDKN1C dna). chromatin immunoprecipitation assay, hepatocyte, hepatoma cell line, PMID 22705236
CDKN1C physically interacts with MAPK10 (physical interaction). gst pull down, PMID 12963725
CDKN1C physically interacts with MAPK8 (physical interaction). coimmunoprecipitation, epithelial cell, cervical cancer cell line, PMID 12963725; gst pull down, PMID 12963725
EP300 interacts with CDKN1C (physical association; CDKN1C dna). chromatin immunoprecipitation assays, T cell, T-lymphocyte cell line, PMID 15286281